T-cell lines
Organism: Homo sapiens
Source: UniProt tissue, tissue

Members (6):
1. CD109, ITK, KIR3DS1, LY6G5C, MERTK, SLAMF7